Reaction pattern (SMIRKS) and its reactant and product patterns
[#8:7]([H])-[#6:1]([H])-1-[#6:2]=[#6:3]-[#6:4]=[#6:5]-[#6:6]([H])-1-[#8:8]([H])
[#8:7]([H])-[#6:1]=1-[#6:2]=[#6:3]-[#6:4]=[#6:5]-[#6:6]=1-[#8:8]([H])

Rule vic-Dihydrodihydroxyaromatic > vic-Dihydroxyaromatic: [#8:7]([H])-[#6:1]([H])-1-[#6:2]=[#6:3]-[#6:4]=[#6:5]-[#6:6]([H])-1-[#8:8]([H])>>[#8:7]([H])-[#6:1]=1-[#6:2]=[#6:3]-[#6:4]=[#6:5]-[#6:6]=1-[#8:8]([H])